MetaCyc pathway: pyruvate fermentation to propanoate II (acrylate pathway)

5 reactions in ModelSEED biochemistry, ordered through shared intermediates.

1. rxn00677 | Acetyl-CoA:propanoate CoA-transferase | Acetyl-CoA + Propionate <=> Acetate + Propionyl-CoA | EC 2.8.3.1; dG'0 1.8 +/- 2.1 kcal/mol (dGPredictor)
2. rxn20020 | LACCOA-RXN.c | Propionyl-CoA + D-Lactate <=> Propionate + D-lactoyl-CoA | EC 2.8.3.-
3. rxn20023 | D-Lactoyl-CoA dehydratase | D-lactoyl-CoA <=> H2O + Acrylyl-CoA | EC 4.2.1.54; dG'0 1.2 +/- 0.5 kcal/mol (eQuilibrator)
4. rxn40050 | propanoyl-CoA:NAD+ oxidoreductase | NADH + H+ + Acrylyl-CoA => NAD + Propionyl-CoA | EC 1.3.1.95
5. rxn25007 | RXN-8568.c | NAD + H+ + Propionyl-CoA + ETF-Oxidized <=> NADH + Acrylyl-CoA + ETF-Reduced | EC 1.3.8.-, 1.3.99.3

Classes: Pyruvate Fermentation to Propanoate; Fermentation to Propanoate; Fermentation to Acetate; Fermentation of Pyruvate; Fermentation to Short-Chain Fatty Acids; ; Carboxylate Degradation; Generation of Precursor Metabolite and Energy; Degradation/Utilization/Assimilation

Contained in: L-alanine fermentation to propanoate and acetate